Organism: Homo sapiens
Source: CORUM
Cell line: HEK293 cells
Purification: anti tag coimmunoprecipitation
Reference: PMID 12813044

Subunits (3):
- MAP2K5 (mitogen-activated protein kinase kinase 5): Dual specificity mitogen-activated protein kinase kinase 5
- PRKCD (protein kinase C delta): Protein kinase C delta type
- SQSTM1 (sequestosome 1): Sequestosome-1

Complex: MAP2K5-PRKCD-SQSTM1 complex
